Equation: L-tyrosine + H(+) = tyramine + CO2
Participants:
- L-tyrosine [L-tyrosine zwitterion]: CHEBI:58315; formula C9H11NO3, charge 0; SMILES [NH3+][C@@H](Cc1ccc(O)cc1)C(=O)[O-]
- H(+) [hydron]: CHEBI:15378; formula H, charge 1; SMILES [H+]
- tyramine [tyraminium]: CHEBI:327995; formula C8H12NO, charge 1; SMILES [NH3+]CCc1ccc(O)cc1
- CO2 [carbon dioxide]: CHEBI:16526; formula CO2, charge 0; SMILES O=C=O
Reaction SMILES (left to right): [NH3+][C@@H](CC1=CC=C(O)C=C1)C(=O)[O-].[H+]>>[NH3+]CCC1=CC=C(O)C=C1.O=C=O
Status: approved, chemically balanced.

Enzymes curated in Swiss-Prot (40 proteins, 33 organisms):
- Arabidopsis thaliana (Mouse-ear cress): TYRDC (Q9M0G4; physiological direction left-to-right; experimental; PMID:19450582)
- Enterococcus faecalis (strain ATCC 700802 / V583): tdc (Q838D6; physiological direction left-to-right; experimental; PMID:30659181, PMID:25529314)
- Enterococcus faecalis (strain EnGen0310 / MMH594): tyrDC (P0DTQ4; physiological direction left-to-right; experimental; PMID:31196984)
- Enterococcus faecium (Streptococcus faecium): tdc (A0A481NV25; physiological direction left-to-right; experimental; PMID:30659181)
- Levilactobacillus brevis (Lactobacillus brevis): tdc (J7GQ11; physiological direction left-to-right; experimental; PMID:24211777, PMID:27292129)
- Lophophora williamsii (Peyote) (Echinocactus williamsii): TyDC2 (A0AA51Z3J4; physiological direction left-to-right; experimental; PMID:37675639, PMID:38835170)
- Methanocaldococcus jannaschii (strain ATCC 43067 / DSM 2661 / JAL-1 / JCM 10045 / NBRC 100440) (Methanococcus jannaschii): mfnA (Q60358; experimental; PMID:15715981)
- Oryza sativa subsp. japonica (Rice): TYDC (Q94EE9; experimental; PMID:17763868)
- Papaver somniferum (Opium poppy): TYDC (O82415; physiological direction left-to-right; experimental; PMID:23204519); TYDC1 (P54768); TYDC2 (P54769); TYDC3 (P54770); TYDC5 (P54771)
- Psilocybe cubensis (Psychedelic mushroom) (Stropharia cubensis): PcncAAAD (A0A4P1LYB6; physiological direction left-to-right; experimental; PMID:30484626)
- Caenorhabditis elegans: tdc-1 (Q95ZS2; curator inference; PMID:15848803)
- Methanobrevibacter smithii (strain ATCC 35061 / DSM 861 / OCM 144 / PS): mfnA (A5ULW4; by sequence model)
- Methanocella arvoryzae (strain DSM 22066 / NBRC 105507 / MRE50): mfnA (Q0W498; by sequence model)
- Methanococcoides burtonii (strain DSM 6242 / NBRC 107633 / OCM 468 / ACE-M): mfnA (Q12VA2; by sequence model)
- Methanococcus aeolicus (strain ATCC BAA-1280 / DSM 17508 / OCM 812 / Nankai-3): mfnA (A6UVR4; by sequence model)
- Methanococcus maripaludis (strain C5 / ATCC BAA-1333): mfnA (A4G060; by sequence model)
- Methanococcus maripaludis (strain C7 / ATCC BAA-1331): mfnA (A6VIC0; by sequence model)
- Methanococcus maripaludis (strain DSM 14266 / JCM 13030 / NBRC 101832 / S2 / LL): mfnA (Q6M0Y7; by sequence model)
- Methanococcus vannielii (strain ATCC 35089 / DSM 1224 / JCM 13029 / OCM 148 / SB): mfnA (A6URB4; by sequence model)
- Methanocorpusculum labreanum (strain ATCC 43576 / DSM 4855 / Z): mfnA (A2STQ3; by sequence model)
- Methanoculleus marisnigri (strain ATCC 35101 / DSM 1498 / JR1): mfnA (A3CWM4; by sequence model)
- Methanopyrus kandleri (strain AV19 / DSM 6324 / JCM 9639 / NBRC 100938): mfnA (Q8TV92; by sequence model)
- Methanoregula boonei (strain DSM 21154 / JCM 14090 / 6A8): mfnA (A7IAB9; by sequence model)
- Methanosarcina acetivorans (strain ATCC 35395 / DSM 2834 / JCM 12185 / C2A): mfnA (Q8TUQ9; by sequence model)
- Methanosarcina barkeri (strain Fusaro / DSM 804): mfnA (Q46DU3; by sequence model)
- Methanosarcina mazei (strain ATCC BAA-159 / DSM 3647 / Goe1 / Go1 / JCM 11833 / OCM 88) (Methanosarcina frisia): mfnA (Q8PXA5; by sequence model)
- Methanosphaera stadtmanae (strain ATCC 43021 / DSM 3091 / JCM 11832 / MCB-3): mfnA (Q2NHY7; by sequence model)
- Methanosphaerula palustris (strain ATCC BAA-1556 / DSM 19958 / E1-9c): mfnA (B8GDM7; by sequence model)
- Methanospirillum hungatei JF-1 (strain ATCC 27890 / DSM 864 / NBRC 100397 / JF-1): mfnA (Q2FSD2; by sequence model)
- Methanothermobacter thermautotrophicus (strain ATCC 29096 / DSM 1053 / JCM 10044 / NBRC 100330 / Delta H) (Methanobacterium thermoautotrophicum): mfnA (O27188; by sequence model)
- Methanothrix thermoacetophila (strain DSM 6194 / JCM 14653 / NBRC 101360 / PT) (Methanosaeta thermophila): mfnA (A0B9M9; by sequence model)
- Narcissus pseudonarcissus (Daffodil): TYDC1 (A0A2H5AIY0; curator inference; PMID:29229969); TYDC2 (A0A2H5AIY2; curator inference; PMID:29229969)
- Petroselinum crispum (Parsley) (Petroselinum hortense): TYRDC-1 (Q06085); TYRDC-3 (Q06087); TYRDC-4 (Q06088)

Literature: PMID:15715981, PMID:31196984, PMID:121930, PMID:37675639, PMID:17763868, PMID:18871240, PMID:15848803, PMID:38835170, PMID:27292129, PMID:24211777, PMID:12089039, PMID:30659181

Enzyme classification: EC 4.1.1.25, tyrosine decarboxylase
Gene Ontology function: GO:0004837 tyrosine decarboxylase activity
Cross-references: MetaCyc TYROSINE-DECARBOXYLASE-RXN; KEGG R00736
Rhea entry RHEA:14345.
